MNXR97380: 24-dehydrocholesterol reductase [Precursor]

Reaction: FADH2 (MNXM1105762) + 2 H(+) (MNXM1) + zymosterol (MNXM738369) = FAD (MNXM1364149) + 5alpha-cholest-8-en-3beta-ol (MNXM2494)
Mass and charge balanced.
Compounds:
- FADH2 (MNXM1105762; chebi:58307), C27H33N9O15P2, charge -2, SMILES CC1=CC2=C(C=C1C)N(C[C@H](O)[C@H](O)[C@H](O)COP(=O)([O-])OP(=O)([O-])OC[C@H]1O[C@@H](N3C=NC4=C3N=CN=C4N)[C@H](O)[C@@H]1O)C1=C(N2)C(=O)NC(=O)N1
- H(+) (MNXM1; mnx:PROTON), H, charge 1, SMILES [H+]
- zymosterol (MNXM738369; chebi:18252), C27H44O, charge 0, SMILES CC(C)=CCC[C@@H](C)[C@H]1CC[C@H]2C3=C(CC[C@]12C)[C@@]1(C)CC[C@H](O)C[C@@H]1CC3
- FAD (MNXM1364149; chebi:57692), C27H33N9O15P2, charge 0, SMILES CC1=CC2=C(C=C1C)N(C[C@H](O)[C@H](O)[C@H](O)COP(=O)(O)OP(=O)(O)OC[C@H]1O[C@@H](N3C=NC4=C3N=CN=C4N)[C@H](O)[C@@H]1O)C1=NC(=O)NC(=O)C1=N2
- 5alpha-cholest-8-en-3beta-ol (MNXM2494; chebi:16608), C27H46O, charge 0, SMILES CC(C)CCC[C@@H](C)[C@H]1CC[C@H]2C3=C(CC[C@]12C)[C@@]1(C)CC[C@H](O)C[C@@H]1CC3

The same reaction in each source database:
- BiGG DHCR241r (24-dehydrocholesterol reductase [Precursor]): Flavin adenine dinucleotide oxidized + 5alpha-cholest-8-en-3beta-ol = Flavin adenine dinucleotide reduced + Zymosterol C27H44O
- VMH DHCR241r: zymosterol + Flavin adenine dinucleotide reduced => Flavin adenine dinucleotide oxidized + 5alpha-cholest-8-en-3beta-ol
